# Lysophosphatidic acid receptor 5 (gene LPAR5, UniProt Q9H1C0, HMDBP07312, locus 12p13.31); also called G-protein coupled receptor 92, G-protein coupled receptor 93, LPA receptor 5, LPA-5

Organism: Homo sapiens
Type: enzyme
Location: Cell membrane; Multi-pass membrane protein
General function: Involved in G-protein coupled receptor protein signaling pathway
Specific function: Receptor for lysophosphatidic acid (LPA), a mediator of diverse cellular activities
Domains: 7tm_1 (PF00001)

## Associated metabolites
LysoPA(0:0/16:0); LysoPA(0:0/18:0); LysoPA(0:0/18:1(9Z)); LysoPA(0:0/18:2(9Z,12Z)); LysoPA(16:0/0:0); LysoPA(18:0/0:0); LysoPA(18:1(9Z)/0:0); LysoPA(18:2(9Z,12Z)/0:0); LysoPA(O-18:0/0:0); LysoPA(P-16:0/0:0)

## Pathways
Lysophosphatidic Acid LPA5 Signalling (SMP63757)

## Gene Ontology
Component: membrane part; intrinsic to membrane; integral to membrane; cell part
Function: purinergic nucleotide receptor activity, g-protein coupled; nucleotide receptor activity, g-protein coupled; g-protein coupled receptor activity; transmembrane receptor activity; receptor activity; signal transducer activity; molecular transducer activity
Process: cell surface receptor linked signaling pathway; g-protein coupled receptor protein signaling pathway; signaling pathway; signaling

## References
PMID 15489334, PMID 12044878, PMID 11062477, PMID 11574155